A compound

[Properties]
* Formula: C10H11N2O6PR2

[Reactions]
* ATP + Protein tyrosine <=> ADP + this compound (R02584, EC 2.7.10.1, 2.7.10.2)
* this compound + H2O <=> Protein tyrosine + Orthophosphate (R02585, EC 3.1.3.48)

Name of this compound: Protein tyrosine phosphate
KEGG compound C01167
Also called: [Protein]-L-tyrosine phosphate

[Comment]
* Generic compound in reaction hierarchy

[Cross-references]
* PubChem: 4394
